ZMYM1 (Homo sapiens): relations recorded in Comparative Toxicogenomics Database
Pathway Commons computed the links between genes from records about chemicals. Many just mean that two genes share a chemical or a treatment in the cited papers.

ZMYM1 has its state changed by AQP7 [PMID 11972053, 32406909]; AQP9 [PMID 11972053, 19341753, 32406909]; AS3MT [PMID 28537708, 32406909]; CTSL [PMID 23968587, 32406909]; GSTO1 [PMID 16930657, 32406909]; PNP [PMID 12928150, 19248796, 32406909]; SLCO1B1 [PMID 16479312, 32406909].
ZMYM1 is affected by all-trans-retinoic acid [PMID 33167477]; arsenite(3-) [PMID 32406909]; benzo[a]pyrene [PMID 27901495]; benzo[a]pyrene diol epoxide I [PMID 19150397]; cisplatin [PMID 27392435]; copper(II) sulfate [PMID 19549813]; doxorubicin [PMID 29803840]; ethyl methanesulfonate [PMID 23649840]; ozone [PMID 35430440]; paracetamol [PMID 22230336]; testosterone [PMID 33359661]; testosterone enanthate [PMID 17440010]; valproic acid [PMID 23179753].
ZMYM1 is in a complex with G3BP1.